# Alcohol O-acetyltransferase 2 (ATF2, YGR177C, UniProt P53296); also called AATase 2

Organism: Saccharomyces cerevisiae S288C
EC: 2.3.1.84
Location: Membrane; Peripheral membrane protein
General function: Involved in alcohol O-acetyltransferase activity
Specific function: Acetyl-CoA + an alcohol = CoA + an acetyl ester

## Metabolites
Coenzyme A; Acetyl-CoA; 2-methylbutan-1-ol; 2-Methylbutyl acetate; Ethyl acetate; isoamylol; isoamyl acetate; isobutyl acetate; isobutanol; phenethyl acetate; Isopentyl acetate; Isopentanol; Ethanol; 1-Pentanol; Pentyl acetate; Phenylethyl acetate; 1-Hexanol; 1-Heptanol; Heptyl acetate; Octyl acetate

## Gene Ontology
Function: transferase activity, transferring acyl groups; transferase activity, transferring acyl groups other than amino-acyl groups; acyltransferase activity; O-acyltransferase activity; O-acetyltransferase activity; alcohol O-acetyltransferase activity; catalytic activity; transferase activity
Process: metabolic process; small molecule metabolic process; alcohol metabolic process

## References
PMID 9169869, PMID 14562106, PMID 18407956